One subsystem of iWFL_1372, a genome-scale metabolic model of Escherichia coli W: 9 reactions and 8 genes.

1. 4 hydroxyphenylacetate 3 monooxygenase nadh, EC 1.14.14.9
   4-Hydroxyphenylacetate + H+ + NADH + O2 → 3-4-Dihydroxyphenylacetate + H2O + NAD+  (cytosol)
   Genes: thiM [ECW_m2305] or thiD [ECW_m2304]

2. 3 4 dihydroxyphenylacetate 2 3 dioxygenase, EC 1.13.11.15
   3-4-Dihydroxyphenylacetate + O2 → 2-Hydroxy-5-carboxymethylmuconate-Semialdehyde + H+  (cytosol)
   Genes: fbaB [ECW_m2298]

3. 4 carboxy 2 hydroxymuconate 6 semialdehyde dehydrogenase, EC 1.1.1.312, 1.2.1.60
   2-Hydroxy-5-carboxymethylmuconate-Semialdehyde + H2O + NAD+ → 5-Carboxymethyl-2-hydroxymuconate + 2 H+ + NADH  (cytosol)
   Genes: gatY [ECW_m2297]

4. 5 carboxymethyl 2 hydroxymuconate delta isomerase, EC 5.3.3.10
   5-Carboxymethyl-2-hydroxymuconate → 5-Carboxy-2-oxohept-3-enedioate  (cytosol)
   Genes: yegT [ECW_m2299]

5. 5 carboxy 2 oxohept 3 enedioate decarboxylation
   5-Carboxy-2-oxohept-3-enedioate + H+ → 2-Hydroxyhepta-2-4-dienedioate + CO2  (cytosol)
   Genes: gatZ [ECW_m2296]

6. 2hh24dd hydratase
   2-Hydroxyhepta-2-4-dienedioate + H2O → 4-Hydroxy-2-ketopimelate  (cytosol)
   Genes: yegU [ECW_m2300]

7. 4h2kpi Lyase, EC 4.1.2.52
   4-Hydroxy-2-ketopimelate → Pyruvate + Succinic semialdehyde  (cytosol)
   Genes: yegV [ECW_m2301]

8. 4 hydroxyphenylacetate 3 monooxygenase FADH2, EC 1.14.14.9
   4-Hydroxyphenylacetate + FADH2 + O2 → 3-4-Dihydroxyphenylacetate + FAD + H2O  (cytosol)
   Genes: thiD [ECW_m2304]

9. FAD reductase, EC 1.5.1.37, 1.5.1.36, 1.5.1.45
   FAD + H+ + NADH → FADH2 + NAD+  (cytosol)
   Genes: thiM [ECW_m2305]

Subsystem: 4 hydroxyphenylacetate catabolism